A KEGG ortholog group

Functional classification:
  KEGG Orthology (KO) > Not Included in Pathway or Brite > Unclassified: genetic information processing > Viral proteins

The ortholog described above: Ascovirus DEAD-like helicase
KEGG ortholog K26851
